Equation: (S)-ureidoglycolate + NADP(+) = N-carbamoyl-2-oxoglycine + NADPH + H(+)
Left side:
- (S)-ureidoglycolate [(−)-ureidoglycolate]: CHEBI:57296; formula C3H5N2O4, charge -1; SMILES NC(=O)N[C@@H](O)C(=O)[O-]
- NADP(+) [NADP(3−)]: CHEBI:58349; formula C21H25N7O17P3, charge -3; SMILES NC(=O)c1ccc[n+]([C@@H]2O[C@H](COP(=O)([O-])OP(=O)([O-])OC[C@H]3O[C@@H](n4cnc5c(N)ncnc54)[C@H](OP(=O)([O-])[O-])[C@@H]3O)[C@@H](O)[C@H]2O)c1
Right side:
- N-carbamoyl-2-oxoglycine [oxalurate]: CHEBI:57824; formula C3H3N2O4, charge -1; SMILES NC(=O)NC(=O)C(=O)[O-]
- NADPH [NADPH(4−)]: CHEBI:57783; formula C21H26N7O17P3, charge -4; SMILES NC(=O)C1=CN([C@@H]2O[C@H](COP(=O)([O-])OP(=O)([O-])OC[C@H]3O[C@@H](n4cnc5c(N)ncnc54)[C@H](OP(=O)([O-])[O-])[C@@H]3O)[C@@H](O)[C@H]2O)C=CC1
- H(+) [hydron]: CHEBI:15378; formula H, charge 1; SMILES [H+]
Reaction SMILES (left to right): NC(=O)N[C@@H](O)C(=O)[O-].NC(=O)C1=CC=C[N+]([C@@H]2O[C@H](COP(=O)([O-])OP(=O)([O-])OC[C@H]3O[C@@H](N4C=NC5=C4N=CN=C5N)[C@H](OP(=O)([O-])[O-])[C@@H]3O)[C@@H](O)[C@H]2O)=C1>>NC(=O)NC(=O)C(=O)[O-].NC(=O)C1=CN([C@@H]2O[C@H](COP(=O)([O-])OP(=O)([O-])OC[C@H]3O[C@@H](N4C=NC5=C4N=CN=C5N)[C@H](OP(=O)([O-])[O-])[C@@H]3O)[C@@H](O)[C@H]2O)C=CC1.[H+]
Status: approved, chemically balanced.

Literature: PMID:4399430

Enzyme classification: EC 1.1.1.154, ureidoglycolate dehydrogenase [NAD(P)(+)]
Cross-references: EcoCyc R165-RXN; MetaCyc R165-RXN; KEGG R02936
Rhea entry RHEA:15333.
